Regulated entity: OST-A complex
Type: complex
Organism: Homo sapiens
Identifier: SIGNOR-C535
Members: DDOST, RPN1, RPN2, OST4, STT3A, TMEM258, DAD1, OSTC

Curated causal relations that act on it:
- DAD1 (Dolichyl-diphosphooligosaccharide--protein glycosyltransferase subunit DAD1) is a component of OST-A complex (complex).
  Evidence (PMID 31831667; Homo sapiens): Oligosaccharyltransferase (OST) catalyzes the transfer of a high-mannose glycan onto secretory proteins in the endoplasmic reticulum. Mammals express two distinct OST complexes that act in a cotranslational (OST-A) or posttranslocational (OST-B) manner. Here, we present high-resolution cryo-electron microscopy structures of human OST-A and OST-B. Although they have similar overall architectures, structural differences in the catalytic subunits STT3A and STT3B facilitate contacts to distinct OST subunits, DC2 in OST-A and MAGT1 in OST-B. In OST-A, interactions with TMEM258 and STT3A allow ribophorin-I to form a four-helix bundle that can bind to a translating ribosome, whereas the equivalent region is disordered in OST-B.
- DDOST is a component of OST-A complex (complex).
  Evidence (PMID 31831667; Homo sapiens): Oligosaccharyltransferase (OST) catalyzes the transfer of a high-mannose glycan onto secretory proteins in the endoplasmic reticulum. Mammals express two distinct OST complexes that act in a cotranslational (OST-A) or posttranslocational (OST-B) manner. Here, we present high-resolution cryo-electron microscopy structures of human OST-A and OST-B. Although they have similar overall architectures, structural differences in the catalytic subunits STT3A and STT3B facilitate contacts to distinct OST subunits, DC2 in OST-A and MAGT1 in OST-B. In OST-A, interactions with TMEM258 and STT3A allow ribophorin-I to form a four-helix bundle that can bind to a translating ribosome, whereas the equivalent region is disordered in OST-B.
- OST4 (Dolichyl-diphosphooligosaccharide--protein glycosyltransferase subunit 4) is a component of OST-A complex (complex).
  Evidence (PMID 31831667; Homo sapiens): Oligosaccharyltransferase (OST) catalyzes the transfer of a high-mannose glycan onto secretory proteins in the endoplasmic reticulum. Mammals express two distinct OST complexes that act in a cotranslational (OST-A) or posttranslocational (OST-B) manner. Here, we present high-resolution cryo-electron microscopy structures of human OST-A and OST-B. Although they have similar overall architectures, structural differences in the catalytic subunits STT3A and STT3B facilitate contacts to distinct OST subunits, DC2 in OST-A and MAGT1 in OST-B. In OST-A, interactions with TMEM258 and STT3A allow ribophorin-I to form a four-helix bundle that can bind to a translating ribosome, whereas the equivalent region is disordered in OST-B.
- OSTC (Oligosaccharyltransferase complex subunit OSTC) is a component of OST-A complex (complex).
  Evidence (PMID 31831667; Homo sapiens): Oligosaccharyltransferase (OST) catalyzes the transfer of a high-mannose glycan onto secretory proteins in the endoplasmic reticulum. Mammals express two distinct OST complexes that act in a cotranslational (OST-A) or posttranslocational (OST-B) manner. Here, we present high-resolution cryo-electron microscopy structures of human OST-A and OST-B. Although they have similar overall architectures, structural differences in the catalytic subunits STT3A and STT3B facilitate contacts to distinct OST subunits, DC2 in OST-A and MAGT1 in OST-B. In OST-A, interactions with TMEM258 and STT3A allow ribophorin-I to form a four-helix bundle that can bind to a translating ribosome, whereas the equivalent region is disordered in OST-B.
- RPN1 (Dolichyl-diphosphooligosaccharide--protein glycosyltransferase subunit 1) is a component of OST-A complex (complex).
  Evidence (PMID 31831667; Homo sapiens): Oligosaccharyltransferase (OST) catalyzes the transfer of a high-mannose glycan onto secretory proteins in the endoplasmic reticulum. Mammals express two distinct OST complexes that act in a cotranslational (OST-A) or posttranslocational (OST-B) manner. Here, we present high-resolution cryo-electron microscopy structures of human OST-A and OST-B. Although they have similar overall architectures, structural differences in the catalytic subunits STT3A and STT3B facilitate contacts to distinct OST subunits, DC2 in OST-A and MAGT1 in OST-B. In OST-A, interactions with TMEM258 and STT3A allow ribophorin-I to form a four-helix bundle that can bind to a translating ribosome, whereas the equivalent region is disordered in OST-B.
- RPN2 (Dolichyl-diphosphooligosaccharide--protein glycosyltransferase subunit 2) is a component of OST-A complex (complex).
  Evidence (PMID 31831667; Homo sapiens): Oligosaccharyltransferase (OST) catalyzes the transfer of a high-mannose glycan onto secretory proteins in the endoplasmic reticulum. Mammals express two distinct OST complexes that act in a cotranslational (OST-A) or posttranslocational (OST-B) manner. Here, we present high-resolution cryo-electron microscopy structures of human OST-A and OST-B. Although they have similar overall architectures, structural differences in the catalytic subunits STT3A and STT3B facilitate contacts to distinct OST subunits, DC2 in OST-A and MAGT1 in OST-B. In OST-A, interactions with TMEM258 and STT3A allow ribophorin-I to form a four-helix bundle that can bind to a translating ribosome, whereas the equivalent region is disordered in OST-B.
- STT3A (Dolichyl-diphosphooligosaccharide--protein glycosyltransferase subunit STT3A) is a component of OST-A complex (complex).
  Evidence (PMID 31831667; Homo sapiens): Oligosaccharyltransferase (OST) catalyzes the transfer of a high-mannose glycan onto secretory proteins in the endoplasmic reticulum. Mammals express two distinct OST complexes that act in a cotranslational (OST-A) or posttranslocational (OST-B) manner. Here, we present high-resolution cryo-electron microscopy structures of human OST-A and OST-B. Although they have similar overall architectures, structural differences in the catalytic subunits STT3A and STT3B facilitate contacts to distinct OST subunits, DC2 in OST-A and MAGT1 in OST-B. In OST-A, interactions with TMEM258 and STT3A allow ribophorin-I to form a four-helix bundle that can bind to a translating ribosome, whereas the equivalent region is disordered in OST-B.
- TMEM258 (Dolichyl-diphosphooligosaccharide--protein glycosyltransferase subunit TMEM258) is a component of OST-A complex (complex).
  Evidence (PMID 31831667; Homo sapiens): Oligosaccharyltransferase (OST) catalyzes the transfer of a high-mannose glycan onto secretory proteins in the endoplasmic reticulum. Mammals express two distinct OST complexes that act in a cotranslational (OST-A) or posttranslocational (OST-B) manner. Here, we present high-resolution cryo-electron microscopy structures of human OST-A and OST-B. Although they have similar overall architectures, structural differences in the catalytic subunits STT3A and STT3B facilitate contacts to distinct OST subunits, DC2 in OST-A and MAGT1 in OST-B. In OST-A, interactions with TMEM258 and STT3A allow ribophorin-I to form a four-helix bundle that can bind to a translating ribosome, whereas the equivalent region is disordered in OST-B.